Regulated entity: UBE2Q2
Type: protein
Organism: Homo sapiens
Identifier: Q8WVN8
Protein name: Ubiquitin-conjugating enzyme E2 Q2

Curated causal relations that act on it:
1. Ub:E1 (UBA1 substrate) (complex: UBA1, Ubiquitin) up-regulates the activity of UBE2Q2 by ubiquitination.
  Evidence (PMID 34199813; Homo sapiens): The ubiquitination process is mediated sequentially by three classes of enzymes consisting of a Ub-activating enzyme E1, a Ub-conjugating enzyme E2, and a Ub ligase E3. Ub is first activated by E1 in an adenosine 5′-triphosphate (ATP)-dependent manner t
2. Ub:E1 (UBA6 substrate) (complex: UBA6, Ubiquitin) up-regulates the activity of UBE2Q2 by ubiquitination.
  Evidence (PMID 34199813; Homo sapiens): The ubiquitination process is mediated sequentially by three classes of enzymes consisting of a Ub-activating enzyme E1, a Ub-conjugating enzyme E2, and a Ub ligase E3. Ub is first activated by E1 in an adenosine 5′-triphosphate (ATP)-dependent manner t